Proposed metabolic pathway of BP-7,8-dione in three human lung cells
Metabolism and Distribution of Benzo[a]pyrene-7,8-dione (B[a]P-7,8-dione) in Human Lung Cells by Liquid Chromatography Tandem Mass Spectrometry: Detection of an Adenine B[a]P-7,8-dione Adduct. Meng Huang, et al. Chem Res Toxicol. ;25(5):993-1003. PMC3358497, SF1

Proposed metabolic pathway of B[a]P-7,8-dione in three human lung cells. (Abbreviations: Ade, adenine; AKR, aldo-keto reductase; CBR, carbonyl reductase; COMT, catechol-O-methyltransferase; CYP450, cytochrome P450; Cys, cysteine; Cys-Gly, cysteinylglycine; GGT, γ–glutamyltranspeptidase; GST, glutathione S-transferase; GSH, glutathione; NAC, N-acetyl-L-cysteine; NAT, N-acetyl transferase; NQO1, NAD(P)H: quinone oxidoreductase 1; SULTs, sulfotransferases; UGTs, uridine 5'-diphospho-glucuronosyltransferases.)

Candidate Homo sapiens genes, from OCR of the figure and alias matching: GNAS, GNAL, SLCO6A1, GSTK1, GSTA1, GSTA2, GSTA3, GSTA4, GSTA5, GSTM1, GSTM2, GSTM3, GSTM4, GSTM5, GSTO1, GSTO2, GSTP1, GSTT1, GSTT2, GSTZ1, GSTT2B, GGT1, GGTLC5P, GGTLC3, GGT2P, GGTLC4P, CBR1, CNR1, SLC35A2, UGT1A, UGT1A1, UGT1A2P, UGT1A3, UGT1A4, UGT1A5, UGT1A6, UGT1A7, UGT1A8, UGT1A9, UGT1A10, UGT1A11P, UGT1A12P, UGT1A13P, UGT2A1, UGT2A2, UGT2A3, UGT2B4, UGT2B7, UGT2B10, UGT2B11, UGT2B15, UGT2B17, UGT2B24P, UGT2B25P, UGT2B26P, UGT2B27P, UGT2B28, UGT2B29P, UGT3A1, UGT3A2, UGT8, RRM2, COMT, BRD2, XK, NLRP1
